daphnin interconversion (MetaCyc pathway; reactions matched in BKMS-react)

- o-dihydroxycoumarin 7-O-glucosyltransferase (EC 2.4.1.104): UDP-glucose + 7,8-dihydroxycoumarin = UDP + daphnin
   note: natural substrates
   ids: KEGG R03548; MetaCyc 2.4.1.104-RXN; BRENDA BR44136
-  (EC 3.2.1): daphnin + H2O = daphnetin + D-glucopyranose
   note: natural substrates
   ids: MetaCyc RXN-13453
Gene names in square brackets are Swiss-Prot proteins with that EC number.